MNXR194661: reaction in the MetaNetX namespace

Reaction: 2 reduced [NADPH--hemoprotein reductase] + 2 O2 + miltiradiene = 2 oxidized [NADPH--hemoprotein reductase] + 11-oxomiltiradiene + 3 H2O
Not balanced or not checked.
Compounds:
- reduced [NADPH--hemoprotein reductase] (MNXM1090405; rheaG:11964)
- O2 (MNXM735438; chebi:15379), O2, charge 0, SMILES O=O
- miltiradiene (MNXM97168; chebi:65037), C20H32, charge 0, SMILES CC(C)C1=CCC2=C(CC[C@H]3C(C)(C)CCC[C@]23C)C1
- oxidized [NADPH--hemoprotein reductase] (MNXM1090406; rheaG:11965)
- 11-oxomiltiradiene (MNXM1128749; chebi:167496), C20H30O, charge 0, SMILES CC(C)C1=CC(=O)C2=C(CC[C@H]3C(C)(C)CCC[C@]23C)C1
- H2O (WATER; mnx:WATER), H2O, charge 0, SMILES [H]O[H]

The same reaction in each source database:
- Rhea 66796: miltiradiene + 2 reduced [NADPH--hemoprotein reductase] + 2 O2 = 11-oxomiltiradiene + 2 oxidized [NADPH--hemoprotein reductase] + 3 H2O + 2 H(+)
